One subsystem of OptFlux repository model iCyn731, a genome-scale metabolic model of an organism that the file does not name: 2 reactions.
The model file names no subsystems; reactions are grouped by the subsystem or pathway that their identifiers have in BiGG, VMH, KEGG or MetaCyc, so a group may be only a fragment of its pathway.

1. L-alanine transport via diffusion (extracellular to periplasm)
   L-Alanine [extracellular] <-> L-Alanine [periplasm]

2. L-aspartate transport via diffusion (extracellular to periplasm)
   L-Aspartate [extracellular] <-> L-Aspartate [periplasm]

Subsystem: C4 photosynthetic carbon assimilation cycle, NAD-ME type